Kinase or kinase group: PDKC
Species: Homo sapiens
Database: Phospho.ELM

Substrates and sites (2):
- YWHAH (tyrosine 3-monooxygenase/tryptophan 5-monooxygenase activation protein eta): S59 YKNVVGARRSSWRVISSIEQK; PMID 9705322
- YWHAB (tyrosine 3-monooxygenase/tryptophan 5-monooxygenase activation protein beta): S60
